MNXR119118: reaction in the MetaNetX namespace

Reaction: S-adenosyl-L-homocysteine (MNXM1102167) + 2 H(+) (MNXM1) + Tylosin B (MNXM88355) = S-adenosyl-L-methionine (MNXM1363767) + lactenocin (MNXM59637)
Mass and charge balanced.
Compounds:
- S-adenosyl-L-homocysteine (MNXM1102167; chebi:57856), C14H20N6O5S, charge 0, SMILES NC1=NC=NC2=C1N=CN2[C@@H]1O[C@H](CSCC[C@H]([NH3+])C(=O)[O-])[C@@H](O)[C@H]1O
- H(+) (MNXM1; mnx:PROTON), H, charge 1, SMILES [H+]
- Tylosin B (MNXM88355; keggC:C01687), C39H65NO14, charge 0, SMILES CC[C@H]1OC(=O)C[C@@H](O)[C@H](C)[C@@H](O[C@@H]2O[C@H](C)[C@@H](O)[C@H](N(C)C)[C@H]2O)[C@@H](CC=O)C[C@@H](C)C(=O)/C=C/C(C)=C/[C@@H]1CO[C@@H]1O[C@H](C)[C@@H](O)[C@@H](OC)[C@H]1OC
- S-adenosyl-L-methionine (MNXM1363767; chebi:59789), C15H23N6O5S, charge 1, SMILES C[S+](CC[C@H]([NH3+])C(=O)[O-])C[C@H]1O[C@@H](N2C=NC3=C2N=CN=C3N)[C@H](O)[C@@H]1O
- lactenocin (MNXM59637; chebi:194319), C38H64NO14, charge 1, SMILES CC[C@H]1OC(=O)C[C@@H](O)[C@H](C)[C@@H](O[C@@H]2O[C@H](C)[C@@H](O)[C@H]([NH+](C)C)[C@H]2O)[C@@H](CC=O)C[C@@H](C)C(=O)/C=C/C(C)=C/[C@@H]1CO[C@@H]1O[C@H](C)[C@@H](O)[C@@H](O)[C@H]1OC
EC numbers: 2.1.1

The same reaction in each source database:
- MetaCyc RXN-15071: S-adenosyl-L-methionine + lactenocin => desmycosin + S-adenosyl-L-homocysteine + H+
- ModelSEED rxn46688: S-Adenosyl-L-methionine + lactenocin = S-Adenosyl-homocysteine + H+ + Tylosin B
